Reaction: 2-Naphthoic acid + FADH2 + Oxygen <=> 1-Hydroxy-2-naphthoate + FAD + H2O
KEGG reaction R06902

## Equation
2-Naphthoic acid + FADH2 + Oxygen <=> 1-Hydroxy-2-naphthoate + FAD + H2O

## Compounds
H2O (C00001, H2O)
Oxygen (C00007, O2)
FAD (C00016, C27H33N9O15P2)
FADH2 (C01352, C27H35N9O15P2)
1-Hydroxy-2-naphthoate (C03203, C11H8O3)
2-Naphthoic acid (C14101, C11H8O2)

## Substrate-product pairs
FAD / FADH2 (RC00126)
1-Hydroxy-2-naphthoate / 2-Naphthoic acid (RC00236)

## Pathways
Naphthalene degradation (map00626)
Microbial metabolism in diverse environments (map01120)

## Orthologs
2-naphthoate monooxygenase (nmoAB, K14586)

## Comment
2-naphthoate oxygenase
